# ALG5, dolichyl-phosphate beta-glucosyltransferase (Saccharomyces cerevisiae S288c)

Lipid-related gene in the LIPID MAPS Proteome Database (LMP007009). Gene ID 855874. UniProt P40350.

Synonyms: -
Alternate names: dolichyl-phosphate beta-glucosyltransferase
EC Number: 2.4.1.117
Catalytic Activity: UDP-glucose + dolichyl phosphate = UDP + dolichyl beta-D-glucosyl phosphate.
Pathway: Protein modification; protein glycosylation.
Similarity: Belongs to the glycosyltransferase 2 family. {ECO:0000305}.
Subcellular Location: Endoplasmic reticulum membrane; Single-pass type II membrane protein. Note=Its interaction with the substrate UDP-glucose may occur at the cytoplasmic side of the ER, whereas the steps utilizing dolichyl beta-D-glucosyl phosphate take place in the lumen of the ER.
KEGG pathways: N-Glycan biosynthesis
BioCyc pathways: dolichyl glucosyl phosphate biosynthesis
GO function: dolichyl-phosphate beta-glucosyltransferase activity (IDA)
GO process: protein N-linked glycosylation (IMP)
GO component: endoplasmic reticulum membrane (IDA); integral component of membrane (IEA)
Domains: Glycosyltransferase 2-like; Nucleotide-diphospho-sugar transferases